A mathematical model

Component c1
  values: c1 = 5e-08 molar
  d(c1)/dtime = 0
Component c2
  values: c2 = 50000 molar
  d(c2)/dtime = v13 - (v1 + v6)
Component c3
  values: c3 = 0 molar
  d(c3)/dtime = v1 - 2 * v2
Component c4
  values: c4 = 0 molar
  d(c4)/dtime = v2 - v3
Component c5
  values: c5 = 0 molar
  d(c5)/dtime = v3 - (v7 + v8)
Component c6
  values: c6 = 0 molar
  d(c6)/dtime = v6 - (v10 + v60)
Component c7
  values: c7 = 0 molar
  d(c7)/dtime = v4 + v5
Component c8
  values: c8 = 0 molar
  d(c8)/dtime = v7 + v12 - (v14 + v62)
Component c9
  values: c9 = 0 molar
  d(c9)/dtime = -(v5 + v15 + v107 + v110 + v113 + v116 + v119 + v122 + v125)
Component c10
  values: c10 = 0 molar
  d(c10)/dtime = v10 - 2 * v11
Component c11
  values: c11 = 0 molar
  d(c11)/dtime = v11 - v12
Component c12
  values: c12 = 81000 molar
  d(c12)/dtime = v15 - (v4 + v106 + v109 + v112 + v115 + v118 + v121 + v124)
Component c13
  values: c13 = 0 molar
  d(c13)/dtime = v61
Component c14
  values: c14 = 12000 molar
  d(c14)/dtime = -(v8 + v14)
Component c15
  values: c15 = 0 molar
  d(c15)/dtime = v8 - (v16 + v22 + v32 + v34 + v37 + v39 + v102)
Component c16
  values: c16 = 0 molar
  d(c16)/dtime = -(v10 + v61)
Component c17
  values: c17 = 0 molar
  d(c17)/dtime = v14 + v102 - (v63 + v69 + v79 + v80 + v81 + v82 + v132)
Component c18
  values: c18 = 0 molar
  d(c18)/dtime = v9 + v63 - (v5 + v64 + v133)
Component c19
  values: c19 = 0 molar
  d(c19)/dtime = v80 + v64 + v105 - (v65 + v66 + v67 + v68 + v107 + v127 + v134)
Component c20
  values: c20 = 0 molar
  d(c20)/dtime = v65 + v66 + v108 - (v110 + v135)
Component c21
  values: c21 = 0 molar
  d(c21)/dtime = v67 + v68 + v111 - (v113 + v136)
Component c22
  values: c22 = 11000 molar
  d(c22)/dtime = -(v16 + v24 + v35 + v38 + v63 + v71)
Component c23
  values: c23 = 0 molar
  d(c23)/dtime = v16 - (v4 + v9 + v17)
Component c24
  values: c24 = 26300 molar
  d(c24)/dtime = -(v17 + v25 + v35 + v40 + v64 + v72 + v130 + v131)
Component c25
  values: c25 = 0 molar
  d(c25)/dtime = v17 + v34 - (v18 + v19 + v20 + v21 + v105 + v106 + v126)
Component c26
  values: c26 = 72000 molar
  d(c26)/dtime = -(v18 + v21 + v26 + v31 + v65 + v68 + v73 + v78)
Component c27
  values: c27 = 0 molar
  d(c27)/dtime = v18 + v19 - (v108 + v109)
Component c28
  values: c28 = 0 molar
  d(c28)/dtime = -(v19 + v27 + v28)
Component c29
  values: c29 = 0 molar
  d(c29)/dtime = v20 + v21 - (v111 + v112)
Component c30
  values: c30 = 40000 molar
  d(c30)/dtime = v35 - (v33 + v34 + v41 + v80 + v83)
Component c31
  values: c31 = 101000 molar
  d(c31)/dtime = v36 - (v22 + v69)
Component c32
  values: c32 = 0 molar
  d(c32)/dtime = v22 - (v23 + v103)
Component c33
  values: c33 = 0 molar
  d(c33)/dtime = v23 + v37 - (v24 + v41 + v104)
Component c34
  values: c34 = 0 molar
  d(c34)/dtime = v39 + v24 - (v25 + v114 + v115)
Component c35
  values: c35 = 0 molar
  d(c35)/dtime = v25 + v32 + v41 - (v117 + v118 + v128 + v26 + v27 + v30 + v31)
Component c36
  values: c36 = 0 molar
  d(c36)/dtime = v27 + v26 - (v120 + v121)
Component c37
  values: c37 = 0 molar
  d(c37)/dtime = v30 + v31 - (v123 + v124)
Component c38
  values: c38 = 0 molar
  d(c38)/dtime = v33 + v40 - (v32 + v79)
Component c39
  values: c39 = 0 molar
  d(c39)/dtime = v38 - (v39 + v40 + v82)
Component c40
  values: c40 = 0 molar
  d(c40)/dtime = -(v33 + v36 + v37 + v38 + v81)
Component c41
  values: c41 = 40000 molar
  d(c41)/dtime = -(v28 + v43 + v75 + v85)
Component c42
  values: c42 = 0 molar
  d(c42)/dtime = v28 + v29
Component c43
  values: c43 = 0 molar
  d(c43)/dtime = -(v29 + v20 + v30)
Component c44
  values: c44 = 40000 molar
  d(c44)/dtime = -(v42 + v43 + v84 + v85)
Component c45
  values: c45 = 0 molar
  d(c45)/dtime = -(v29 + v42 + v44 + v45 + v46 + v47)
Component c46
  values: c46 = 0 molar
  d(c46)/dtime = v42 + v43
Component c47
  values: c47 = 2.1e+07 molar
  d(c47)/dtime = -(v44 + v51 + v86 + v93)
Component c48
  values: c48 = 0 molar
  d(c48)/dtime = v44 + v45
Component c49
  values: c49 = 0 molar
  d(c49)/dtime = -(v45 + v46 + v49 + v50)
Component c50
  values: c50 = 0 molar
  d(c50)/dtime = v46 + v47
Component c51
  values: c51 = 0 molar
  d(c51)/dtime = -(v47 + v53 + v55 + v48 + v52 + v54)
Component c52
  values: c52 = 0 molar
  d(c52)/dtime = v48 + v49
Component c53
  values: c53 = 40000 molar
  d(c53)/dtime = -(v48 + v49 + v50 + v51 + v90 + v91 + v92 + v93)
Component c54
  values: c54 = 0 molar
  d(c54)/dtime = v50 + v51
Component c55
  values: c55 = 2.21e+07 molar
  d(c55)/dtime = -(v52 + v59 + v94 + v101)
Component c56
  values: c56 = 0 molar
  d(c56)/dtime = v52 + v53
Component c57
  values: c57 = 0 molar
  d(c57)/dtime = -(v53 + v54 + v57 + v58)
Component c58
  values: c58 = 0 molar
  d(c58)/dtime = v54 + v55
Component c59
  values: c59 = 0 molar
  d(c59)/dtime = -(v55 + v56 + v126 + v128 + v130 + v143 + v144 + v145)
Component c60
  values: c60 = 1e+07 molar
  d(c60)/dtime = -(v56 + v57 + v58 + v59 + v98 + v99 + v100 + v101)
Component c61
  values: c61 = 0 molar
  d(c61)/dtime = v56 + v57
Component c62
  values: c62 = 0 molar
  d(c62)/dtime = v58 + v59
Component c63
  values: c63 = 0 molar
  d(c63)/dtime = v69 + v103 - (v70 + v137)
Component c64
  values: c64 = 0 molar
  d(c64)/dtime = v70 + v81 + v104 - (v71 + v83 + v138)
Component c65
  values: c65 = 0 molar
  d(c65)/dtime = v71 + v82 + v114 - (v72 + v116 + v139)
Component c66
  values: c66 = 0 molar
  d(c66)/dtime = v72 + v79 + v83 + v117 - (v73 + v74 + v77 + v78 + v119 + v129 + v140)
Component c67
  values: c67 = 0 molar
  d(c67)/dtime = v73 + v74 + v120 - (v122 + v141)
Component c68
  values: c68 = 0 molar
  d(c68)/dtime = v77 + v78 + v123 - (v125 + v142)
Component c69
  values: c69 = 0 molar
  d(c69)/dtime = -(v66 + v74 + v75)
Component c70
  values: c70 = 0 molar
  d(c70)/dtime = v75 + v76
Component c71
  values: c71 = 0 molar
  d(c71)/dtime = -(v67 + v76 + v77)
Component c72
  values: c72 = 0 molar
  d(c72)/dtime = -(v76 + v84 + v86 + v87 + v88 + v89)
Component c73
  values: c73 = 0 molar
  d(c73)/dtime = v84 + v85
Component c74
  values: c74 = 0 molar
  d(c74)/dtime = v86 + v87
Component c75
  values: c75 = 0 molar
  d(c75)/dtime = -(v87 + v88 + v91 + v92)
Component c76
  values: c76 = 0 molar
  d(c76)/dtime = v88 + v89
Component c77
  values: c77 = 0 molar
  d(c77)/dtime = -(v89 + v90 + v94 + v95 + v96 + v97)
Component c78
  values: c78 = 0 molar
  d(c78)/dtime = v90 + v91
Component c79
  values: c79 = 0 molar
  d(c79)/dtime = v92 + v93
Component c80
  values: c80 = 0 molar
  d(c80)/dtime = v94 + v95
Component c81
  values: c81 = 0 molar
  d(c81)/dtime = -(v95 + v96 + v99 + v100)
Component c82
  values: c82 = 0 molar
  d(c82)/dtime = v96 + v97
Component c83
  values: c83 = 0 molar
  d(c83)/dtime = -(v97 + v98 + v127 + v129 + v131 + v146 + v147 + v148)
Component c84
  values: c84 = 0 molar
  d(c84)/dtime = v98 + v99
Component c85
  values: c85 = 0 molar
  d(c85)/dtime = v100 + v101
Component c86
  values: c86 = 0 molar
  d(c86)/dtime = v60
Component c87
  values: c87 = 0 molar
  d(c87)/dtime = v62 + v132 + v133 + v134 + v135 + v136 + v137 + v138 + v139 + v140 + v141 + v142
Component c88
  values: c88 = 0 molar
  d(c88)/dtime = v106 + v107
Component c89
  values: c89 = 0 molar
  d(c89)/dtime = v109 + v110
Component c90
  values: c90 = 0 molar
  d(c90)/dtime = v112 + v113
Component c91
  values: c91 = 0 molar
  d(c91)/dtime = v115 + v116
Component c92
  values: c92 = 0 molar
  d(c92)/dtime = v118 + v119
Component c93
  values: c93 = 0 molar
  d(c93)/dtime = v121 + v122
Component c94
  values: c94 = 0 molar
  d(c94)/dtime = v124 + v125
Component c95
  values: c95 = 0 molar
  d(c95)/dtime = v126 + v143
Component c96
  values: c96 = 0 molar
  d(c96)/dtime = v127 + v146
Component c97
  values: c97 = 0 molar
  d(c97)/dtime = v128 + v144
Component c98
  values: c98 = 0 molar
  d(c98)/dtime = v129 + v147
Component c99
  values: c99 = 0 molar
  d(c99)/dtime = -(v143 + v144)
Component c100
  values: c100 = 0 molar
  d(c100)/dtime = -(v146 + v147)
Component c101
  values: c101 = 0 molar
  d(c101)/dtime = v130 + v145
Component c102
  values: c102 = 0 molar
  d(c102)/dtime = v131 + v148
Component c103
  values: c103 = 0 molar
  d(c103)/dtime = -(v145 + v148)
Component v1
  v1 = k1 * c1 * c2 - kd1 * c3
Component v2
  v2 = k2 * c3 * c3 - kd2 * c4
Component v3
  v3 = k3 * c4 * 1 - kd3 * c5
Component v4
  v4 = k4 * c23 * c12 - kd4 * c7
Component v5
  v5 = k5 * c18 * c9 - kd5 * c7
Component v6
  v6 = k6 * c2 - kd6 * c6
Component v7
  v7 = k6 * c5 - kd6 * c8
Component v8
  v8 = k8 * c5 * c14 - kd8 * c15
Component v9
  v9 = k6 * c23 - kd6 * c18
Component v10
  v10 = k10b * c6 * c16 - kd10 * c10
Component v11
  v11 = k2 * c10 * c10 - kd2 * c11
Component v12
  v12 = k3 * c11 - kd3 * c8
Component v13
  v13 = k13 * 1 - kd13 * c2
Component v14
  v14 = k8 * c8 * c14 - kd8 * c17
Component v15
  v15 = k15 * c9 - kd15 * c12
Component v16
  v16 = k16 * c22 * c15 - kd63 * c23
Component v17
  v17 = k17 * c24 * c23 - kd17 * c25
Component v18
  v18 = k18 * c26 * c25 - kd18 * c27
Component v19
  v19 = k19 * c28 * c25 - kd19 * c27
Component v20
  v20 = k20 * c25 * c43 - kd20 * c29
Component v21
  v21 = k21 * c25 * c26 - kd21 * c29
Component v22
  v22 = k22 * c31 * c15 - kd22 * c32
Component v23
  v23 = k23 * c32 - kd23 * c33
Component v24
  v24 = k16 * c22 * c33 - kd24 * c34
Component v25
  v25 = k25 * c24 * c34 - kd25 * c35
Component v26
  v26 = k18 * c26 * c35 - kd18 * c36
Component v27
  v27 = k19 * c35 * c28 - kd19 * c36
Component v28
  v28 = k28 * c28 * c41 - kd28 * c42
Component v29
  v29 = k29 * c43 * c45 - kd29 * c42
Component v30
  v30 = k20 * c35 * c43 - kd20 * c37
Component v31
  v31 = k21 * c35 * c26 - kd21 * c37
Component v32
  v32 = k32 * c38 * c15 - kd32 * c35
Component v33
  v33 = k33 * c40 * c30 - kd33 * c38
Component v34
  v34 = k34 * c15 * c30 - kd34 * c25
Component v35
  v35 = k35 * c24 * c22 - kd35 * c30
Component v36
  v36 = k36 * c40 - kd36 * c31
Component v37
  v37 = k37 * c15 * c40 - kd37 * c33
Component v38
  v38 = k16 * c22 * c40 - kd24 * c39
Component v39
  v39 = k37 * c15 * c39 - kd37 * c34
Component v40
  v40 = k40 * c24 * c39 - kd40 * c38
Component v41
  v41 = k41 * c30 * c33 - kd41 * c35
Component v42
  v42 = k42 * c44 * c45 - kd42 * c46
Component v43
  v43 = k43 * c41 * c44 - kd43 * c46
Component v44
  v44 = k44 * c47 * c45 - kd52 * c48
Component v45
  v45 = k45 * c49 * c45 - kd45 * c48
Component v46
  v46 = k44 * c49 * c45 - kd52 * c50
Component v47
  v47 = k47 * c51 * c45 - kd47 * c50
Component v48
  v48 = k48 * c51 * c53 - kd48 * c52
Component v49
  v49 = k49 * c49 * c53 - kd49 * c52
Component v50
  v50 = k50 * c53 * c49 - kd50 * c54
Component v51
  v51 = k49 * c47 * c53 - kd49 * c54
Component v52
  v52 = k52 * c55 * c51 - kd44 * c56
Component v53
  v53 = k53 * c51 * c57 - kd53 * c56
Component v54
  v54 = k52 * c51 * c57 - kd44 * c58
Component v55
  v55 = k55 * c59 * c51 - kd55 * c58
Component v56
  v56 = k56 * c59 * c60 - kd56 * c61
Component v57
  v57 = k57 * c57 * c60 - kd57 * c61
Component v58
  v58 = k58 * c60 * c57 - kd58 * c62
Component v59
  v59 = k57 * c55 * c60 - kd57 * c62
Component v60
  v60 = k60 * c6 - kd60 * c86
Component v61
  v61 = k61 * c16 - kd61 * c13
Component v62
  v62 = k60 * c8 - kd60 * c87
Component v63
  v63 = k16 * c17 * c22 - kd63 * c18
Component v64
  v64 = k17 * c24 * c18 - kd17 * c19
Component v65
  v65 = k18 * c26 * c19 - kd18 * c20
Component v66
  v66 = k19 * c69 * c19 - kd19 * c20
Component v67
  v67 = k20 * c71 * c19 - kd20 * c21
Component v68
  v68 = k21 * c19 * c26 - kd21 * c21
Component v69
  v69 = k22 * c31 * c17 - kd22 * c63
Component v70
  v70 = k23 * c63 - kd23 * c64
Component v71
  v71 = k16 * c22 * c64 - kd24 * c65
Component v72
  v72 = k25 * c24 * c65 - kd25 * c66
Component v73
  v73 = k18 * c26 * c66 - kd18 * c67
Component v74
  v74 = k19 * c66 * c69 - kd19 * c67
Component v75
  v75 = k28 * c69 * c41 - kd28 * c70
Component v76
  v76 = k29 * c71 * c72 - kd29 * c70
Component v77
  v77 = k20 * c71 * c66 - kd20 * c68
Component v78
  v78 = k21 * c66 * c26 - kd21 * c68
Component v79
  v79 = k32 * c17 * c38 - kd32 * c66
Component v80
  v80 = k34 * c17 * c30 - kd34 * c19
Component v81
  v81 = k37 * c17 * c40 - kd37 * c64
Component v82
  v82 = k37 * c17 * c39 - kd37 * c65
Component v83
  v83 = k41 * c30 * c64 - kd41 * c66
Component v84
  v84 = k42 * c44 * c72 - kd42 * c73
Component v85
  v85 = k43 * c41 * c44 - kd43 * c73
Component v86
  v86 = k44 * c47 * c72 - kd52 * c74
Component v87
  v87 = k45 * c75 * c72 - kd45 * c74
Component v88
  v88 = k44 * c72 * c75 - kd52 * c76
Component v89
  v89 = k47 * c72 * c77 - kd47 * c76
Component v90
  v90 = k48 * c77 * c53 - kd48 * c78
Component v91
  v91 = k49 * c75 * c53 - kd49 * c78
Component v92
  v92 = k50 * c53 * c75 - kd50 * c79
Component v93
  v93 = k49 * c47 * c53 - kd49 * c79
Component v94
  v94 = k52 * c55 * c77 - kd44 * c80
Component v95
  v95 = k53 * c81 * c77 - kd53 * c80
Component v96
  v96 = k52 * c77 * c81 - kd44 * c82
Component v97
  v97 = k55 * c83 * c77 - kd55 * c82
Component v98
  v98 = k56 * c83 * c60 - kd56 * c84
Component v99
  v99 = k57 * c81 * c60 - kd57 * c84
Component v100
  v100 = k58 * c60 * c81 - kd58 * c85
Component v101
  v101 = k57 * c55 * c60 - kd57 * c85
Component v102
  v102 = k6 * c15 - kd6 * c17
Component v103
  v103 = k6 * c32 - kd6 * c63
Component v104
  v104 = k6 * c33 - kd6 * c64
Component v105
  v105 = k6 * c25 - kd6 * c19
Component v106
  v106 = k4 * c25 * c12 - kd4 * c88
Component v107
  v107 = k5 * c9 * c19 - kd5 * c88
Component v108
  v108 = k6 * c27 - kd6 * c20
Component v109
  v109 = k4 * c27 * c12 - kd4 * c89
Component v110
  v110 = k5 * c9 * c20 - kd5 * c89
Component v111
  v111 = k6 * c29 - kd6 * c21
Component v112
  v112 = k4 * c29 * c12 - kd4 * c90
Component v113
  v113 = k5 * c9 * c21 - kd5 * c90
Component v114
  v114 = k6 * c34 - kd6 * c65
Component v115
  v115 = k4 * c34 * c12 - kd4 * c91
Component v116
  v116 = k5 * c9 * c65 - kd5 * c91
Component v117
  v117 = k6 * c35 - kd6 * c66
Component v118
  v118 = k4 * c35 * c12 - kd4 * c92
Component v119
  v119 = k5 * c9 * c66 - kd5 * c92
Component v120
  v120 = k6 * c36 - kd6 * c67
Component v121
  v121 = k4 * c36 * c12 - kd4 * c93
Component v122
  v122 = k5 * c9 * c67 - kd5 * c93
Component v123
  v123 = k6 * c37 - kd6 * c68
Component v124
  v124 = k4 * c37 * c12 - kd4 * c94
Component v125
  v125 = k5 * c68 * c9 - kd5 * c94
Component v126
  v126 = k126 * c59 * c25 - kd126 * c95
Component v127
  v127 = k126 * c83 * c19 - kd126 * c96
Component v128
  v128 = k126 * c59 * c35 - kd126 * c97
Component v129
  v129 = k126 * c83 * c66 - kd126 * c98
Component v130
  v130 = k126 * c59 * c24 - kd126 * c101
Component v131
  v131 = k126 * c83 * c24 - kd126 * c102
Component v132
  v132 = k60 * c17 - kd60 * c87
Component v133
  v133 = k60 * c18 - kd60 * c87
Component v134
  v134 = k60 * c19 - kd60 * c87
Component v135
  v135 = k60 * c20 - kd60 * c87
Component v136
  v136 = k60 * c21 - kd60 * c87
Component v137
  v137 = k60 * c63 - kd60 * c87
Component v138
  v138 = k60 * c64 - kd60 * c87
Component v139
  v139 = k60 * c65 - kd60 * c87
Component v140
  v140 = k60 * c66 - kd60 * c87
Component v141
  v141 = k60 * c67 - kd60 * c87
Component v142
  v142 = k60 * c68 - kd60 * c87
Component v143
  v143 = k127 * c59 * c99 - kd127 * c95
Component v144
  v144 = k127 * c59 * c99 - kd127 * c97
Component v145
  v145 = k127 * c59 * c103 - kd127 * c101
Component v146
  v146 = k127 * c83 * c100 - kd127 * c96
Component v147
  v147 = k127 * c83 * c100 - kd127 * c98
Component v148
  v148 = k127 * c83 * c103 - kd127 * c102
Component reaction_rates
  values: k1 = 3e+07 second order rate constant, kd1 = 0.00384 first order rate constant, k2 = 1.66e-05 second order rate constant, kd2 = 0.1 first order rate constant, k3 = 1 first order rate constant, kd3 = 0.01 first order rate constant, k4 = 1.73e-07 second order rate constant, kd4 = 0.00166 first order rate constant, kd5 = 0.0146 first order rate constant, k5 = 0 second order rate constant, k6 = 0.0005 first order rate constant, kd6 = 0.005 first order rate constant, k8 = 1.66e-06 second order rate constant, kd8 = 0.2 first order rate constant, k10b = 0.0543 second order rate constant, kd10 = 0.011 first order rate constant, k13 = 2.17 first order rate constant, kd13 = 0 first order rate constant, k15 = 10000 first order rate constant, kd15 = 0 first order rate constant, k16 = 1.66e-05 second order rate constant, k17 = 1.66e-05 second order rate constant, kd17 = 0.06 first order rate constant, k18 = 2.5e-05 second order rate constant, kd18 = 1.3 first order rate constant, k19 = 1.66e-07 second order rate constant, kd19 = 0.5 first order rate constant, k20 = 3.5e-06 second order rate constant, kd20 = 0.4 first order rate constant, k21 = 3.66e-07 second order rate constant, kd21 = 0.023 first order rate constant, k22 = 3.5e-05 second order rate constant, kd22 = 0.1 first order rate constant, k23 = 6 first order rate constant, kd23 = 0.06 first order rate constant, kd24 = 0.55 first order rate constant, k25 = 1.66e-05 second order rate constant, kd25 = 0.0214 first order rate constant, k28 = 1.66e-06 second order rate constant, kd28 = 0.0053 first order rate constant, k29 = 1.17e-06 second order rate constant, kd29 = 1 first order rate constant, k32 = 4e-07 second order rate constant, kd32 = 0.1 first order rate constant, k33 = 3.5e-05 second order rate constant, kd33 = 0.2 first order rate constant, k34 = 7.5e-06 second order rate constant, kd34 = 0.03 first order rate constant, k35 = 7.5e-06 second order rate constant, kd35 = 0.0015 first order rate constant, k36 = 0.005 first order rate constant, kd36 = 0 first order rate constant, k37 = 1.5e-06 second order rate constant, kd37 = 0.3 first order rate constant, k40 = 5e-05 second order rate constant, kd40 = 0.064 first order rate constant, k41 = 5e-05 second order rate constant, kd41 = 0.0429 first order rate constant, k42 = 0.000118 second order rate constant, kd42 = 0.2 first order rate constant, k43 = 0 second order rate constant, kd43 = 1 first order rate constant, k44 = 1.95e-05 second order rate constant, kd44 = 0.0183 first order rate constant, k45 = 0 second order rate constant, kd45 = 3.5 first order rate constant, k47 = 0 second order rate constant, kd47 = 2.9 first order rate constant, k48 = 2.38e-05 second order rate constant, kd48 = 0.8 first order rate constant, k49 = 0 second order rate constant, kd49 = 0.0568 first order rate constant, k50 = 4.5e-07 second order rate constant, kd50 = 0.5 first order rate constant, k52 = 8.91e-05 second order rate constant, kd52 = 0.033 first order rate constant, k53 = 0 second order rate constant, kd53 = 16 first order rate constant, k55 = 0 second order rate constant, kd55 = 5.7 first order rate constant, k56 = 2.35e-05 second order rate constant, kd56 = 0.6 first order rate constant, k57 = 0 second order rate constant, kd57 = 0.246 first order rate constant, k58 = 8.33e-06 second order rate constant, kd58 = 0.5 first order rate constant, k60 = 0.0055 first order rate constant, kd60 = 0 first order rate constant, k61 = 0.00067 first order rate constant, kd61 = 0 first order rate constant, kd63 = 0.275 first order rate constant, k126 = 1.66e-07 second order rate constant, kd126 = 2 first order rate constant, k127 = 0 second order rate constant, kd127 = 0.0001 first order rate constant

This is Modelling insulin kinetics in response to oral glucose administration (CellML model, repository ModelEngineering/ExplorerSB).

Publication: PMID 16007170

This CellML model runs in both OpenCell and COR to recreate the published results. Thank you to the model author Jorrit Hornberg for providing us with the original mathematica code, and also to Joe Cursons for the hours he has spent debugging the CellMl model. Please note there are several differences between the original CellML version of this model (which was based on the published paper), and the current version of the model (which was based on the Mathematica code). These differences are listed here as a PDF document.
ABSTRACT:
ABSTRACT: Oncogenesis results from changes in kinetics or in abundance of proteins in signal transduction networks. Recently, it was shown that control of signalling cannot reside in a single gene product, and might well be dispersed over many components. Which of the reactions in these complex networks are most important, and how can the existing molecular information be used to understand why particular genes are oncogenes whereas others are not? We implement a new method to help address such questions. We apply control analysis to a detailed kinetic model of the epidermal growth factor-induced mitogen-activated protein kinase network. We determine the control of each reaction with respect to three biologically relevant characteristics of the output of this network: the amplitude, duration and integrated output of the transient phosphorylation of extracellular signal-regulated kinase (ERK). We confirm that control is distributed, but far from randomly: a small proportion of reactions substantially control signalling. In particular, the activity of Raf is in control of all characteristics of the transient profile of ERK phosphorylation, which may clarify why Raf is an oncogene. Most reactions that really matter for one signalling characteristic are also important for the other characteristics. Our analysis also predicts the effects of mutations and changes in gene expression.
The original paper reference is cited below:
Control of MAPK signalling: from complexity to what really matters, Jorrit J Hornberg, Bernd Binder, Frank J Bruggeman, Birgit Schoeberl, Reinhart Heinrich and Hans V Westerhoff, 2005, Oncogene, 26, 117-125. PubMed ID: 16007170